Pathway figure: Ancillary activity: Beyond core metabolism in immune cells
Paper: Ancillary activity: Beyond core metabolism in immune cells. Daniel J. Puleston, et al. Cell Metab. ;26(1):131-141. PMC5546226, Figure 5

Caption: The pentose phosphate pathway (PPP) is divided into an oxidative and a non-oxidative arm. In the former, the glycolytic intermediate glucose-6-phosphate is oxidized to ribose-5-phosphate that can then feed the non-oxidative PPP. The non-oxidative PPP converts ribose-5-phosphate to glucose-6-phosphate that re-enters the oxidative PPP and sustains a cycle aimed at regenerating NADP+ to NADPH. Ribose-5-phosphate can otherwise fuel the de novo pathway of nucleotide biosynthesis to generate the building blocks for DNA replication and RNA transcription. Quiescent cells mostly use the salvage pathway of nucleotide regeneration that recycles senescent DNA and RNA to feed the nucleotide pool. The one-carbon metabolism is compartmentalized between cytosol and mitochondria and provided essential carbon equivalents for purine and pyrimidine biosynthesis. The THF cycle is the entry point of the essential amino acid serine to sustain proliferation of activate T cells.
